In situ synthesis of bis(indolyl)butane
Nickel-catalyzed C–H alkylation of indoles with unactivated alkyl chlorides: evidence of a Ni(i)/Ni(iii) pathway †Electronic supplementary information (ESI) available: Full experimental procedures and characterization data, including 1H and 13C NMR of all compounds. See DOI: 10.1039/c9sc01446b . Dilip K. Pandey, et al. Chem Sci. 2019 Nov 7;10(41):9493-9500. PMC7017866, S4

. In situ synthesis of bis(indolyl)butane. Conditions: (thf)2NiBr2 (0.02 mmol), bpy (0.02 mmol), toluene (2.0 mL), 60 °C, 16 h.
